MNXR202365: reaction in the MetaNetX namespace

Reaction: NADH + H(+) + dihydroxyacetone + NH4(+) = serinol + NAD(+) + H2O
Mass and charge balanced.
Compounds:
- NADH (MNXM10; chebi:57945), C21H27N7O14P2, charge -2, SMILES NC(=O)C1=CN([C@@H]2O[C@H](COP(=O)([O-])OP(=O)([O-])OC[C@H]3O[C@@H](N4C=NC5=C4N=CN=C5N)[C@H](O)[C@@H]3O)[C@@H](O)[C@H]2O)C=CC1
- H(+) (MNXM1; mnx:PROTON), H, charge 1, SMILES [H+]
- dihydroxyacetone (MNXM460; chebi:16016), C3H6O3, charge 0, SMILES O=C(CO)CO
- NH4(+) (MNXM729302; chebi:28938), H4N, charge 1, SMILES [H][N+]([H])([H])[H]
- serinol (MNXM21729; chebi:194490), C3H10NO2, charge 1, SMILES [NH3+]C(CO)CO
- NAD(+) (MNXM8; chebi:57540), C21H26N7O14P2, charge -1, SMILES NC(=O)C1=CC=C[N+]([C@@H]2O[C@H](COP(=O)([O-])OP(=O)([O-])OC[C@H]3O[C@@H](N4C=NC5=C4N=CN=C5N)[C@H](O)[C@@H]3O)[C@@H](O)[C@H]2O)=C1
- H2O (WATER; mnx:WATER), H2O, charge 0, SMILES [H]O[H]

The same reaction in each source database:
- Rhea 75915: serinol + NAD(+) + H2O = dihydroxyacetone + NH4(+) + NADH + H(+)
